MNXR137752: glucose 1-dehydrogenase (NADP) extracellular

Reaction: D-glucose [side 1] + NADP(+) [side 2] = D-glucono-1,5-lactone [side 1] + H(+) [side 2] + NADPH [side 2]
Mass and charge balanced. Transport between compartments.
Compounds:
- D-glucose (MNXM1364061; chebi:4167), C6H12O6, charge 0, SMILES OC[C@H]1OC(O)[C@H](O)[C@@H](O)[C@@H]1O
- NADP(+) (MNXM5; chebi:58349), C21H25N7O17P3, charge -3, SMILES NC(=O)C1=CC=C[N+]([C@@H]2O[C@H](COP(=O)([O-])OP(=O)([O-])OC[C@H]3O[C@@H](N4C=NC5=C4N=CN=C5N)[C@H](OP(=O)([O-])[O-])[C@@H]3O)[C@@H](O)[C@H]2O)=C1
- D-glucono-1,5-lactone (MNXM1369177; chebi:16217), C6H10O6, charge 0, SMILES O=C1O[C@H](CO)[C@@H](O)[C@H](O)[C@H]1O
- H(+) (MNXM1; mnx:PROTON), H, charge 1, SMILES [H+]
- NADPH (MNXM738702; chebi:57783), C21H26N7O17P3, charge -4, SMILES NC(=O)C1=CN([C@@H]2O[C@H](COP(=O)([O-])OP(=O)([O-])OC[C@H]3O[C@@H](N4C=NC5=C4N=CN=C5N)[C@H](OP(=O)([O-])[O-])[C@@H]3O)[C@@H](O)[C@H]2O)C=CC1

The same reaction in each source database:
- ModelSEED rxn13834 (glucose 1-dehydrogenase (NADP) extracellular; G1Dy2): NADP [inside] + D-Glucose [outside] = NADPH [inside] + H+ [inside] + Gluconolactone [outside]
